Comparative physiological, biochemical, metabolomic, and transcriptomic analyses reveal the formation mechanism of heartwood for Acacia melanoxylon
Comparative physiological, biochemical, metabolomic, and transcriptomic analyses reveal the formation mechanism of heartwood for Acacia melanoxylon. Ruping Zhang, et al. BMC Plant Biol. 2024;24(NA). PMC11034122, F6

Analysis of differentially enriched metabolites in four pathways related to flavonoids and phenylpropanoids Note, POD: Peroxidase; PPO: Polyphenol Oxidase; ACO: 1-aminocyclopropane-1-carboxylate oxidas; HCT: hydroxycinnamoyl shikimate transferase; F3’H: flavanone 3’-hydroxylase; CAD: cinnamyl-alcohol dehydrogenase; PAL: Phe ammonia lyase; CCR: cinnamoyl-CoA reductase; AMY: alpha-amylase; SuSy: sucrose synthase

Candidate Homo sapiens genes, from OCR of the figure and alias matching: COMT, PAH, CAD
